MNXR178295: RXN-9113.c

Reaction: 1,7-dihydroxy-5,6,8-trimethoxyanthraquinone (MNXM32401) = robustaquinone H (MNXM81045)
Not balanced or not checked.
Compounds:
- 1,7-dihydroxy-5,6,8-trimethoxyanthraquinone (MNXM32401; metacycM:CPD-9631), C17H13O7, charge -1, SMILES COC1=C([O-])C(OC)=C(OC)C2=C1C(=O)C1=C(C=CC=C1O)C2=O
- robustaquinone H (MNXM81045; metacycM:CPD-9622), C18H16O7, charge 0, SMILES COC1=C(OC)C2=C(C(=O)C3=C(C=CC=C3O)C2=O)C(OC)=C1OC

The same reaction in each source database:
- ModelSEED rxn28431 (RXN-9113.c): 1,7-dihydroxy-5,6,8-trimethoxyanthraquinone = 5-hydroxy-1,2,3,4-tetramethoxyanthraquinone
